Familial progressive hyperpigmentation
KEGG disease H00884
Category: Skin disease

Familial progressive hyperpigmentation is a dominantly inherited genodermatosis, in which patches of hyperpigmentation in the skin are present at birth. Increased number and average size of melanin granules in cells of pigmented area are the features of this disease.

[Genes]
KITLG (KIT ligand)

[Pathways]
Melanogenesis (hsa04916)
Ras signaling pathway (hsa04014)
PI3K-Akt signaling pathway (hsa04151)
MAPK signaling pathway (hsa04010)

[Classification]
Human diseases in ICD-11 classification > 14 Diseases of the skin > Genetic and developmental disorders affecting the skin > EC23  Genetic disorders of skin pigmentation

[Cross-references]
ICD-11: EC23.0
MeSH: C564163
OMIM: 145250

[References]
Amyere M et al. KITLG mutations cause familial progressive hyper- and hypopigmentation. J Invest Dermatol 131:1234-9 (2011) doi:10.1038/jid.2011.29
Passeron T et al. Genetic disorders of pigmentation. Clin Dermatol 23:56-67 (2005) doi:10.1016/j.clindermatol.2004.09.013
